Curated chemical-gene interactions, Comparative Toxicogenomics Database
Organism: Danio rerio

Interactions in context:
- [the compound co-treated with monobutyl phthalate co-treated with mono-benzyl phthalate co-treated with mono-(2-ethylhexyl)phthalate co-treated with monoisononylphthalate co-treated with Triclosan co-treated with perfluorohexanesulfonic acid co-treated with perfluorooctanoic acid co-treated with perfluorooctane sulfonic acid] results in increased expression of FABP4A mRNA (PMID 31470313)

Effects on cell and tissue processes:
- [the compound co-treated with monobutyl phthalate co-treated with mono-benzyl phthalate co-treated with mono-(2-ethylhexyl)phthalate co-treated with monoisononylphthalate co-treated with Triclosan co-treated with perfluorohexanesulfonic acid co-treated with perfluorooctanoic acid co-treated with perfluorooctane sulfonic acid] results in increased fat cell proliferation, in Embryo, Nonmammalian, Intra-Abdominal Fat (PMID 31470313)
- [the compound co-treated with monobutyl phthalate co-treated with mono-benzyl phthalate co-treated with mono-(2-ethylhexyl)phthalate co-treated with monoisononylphthalate co-treated with Triclosan co-treated with perfluorohexanesulfonic acid co-treated with perfluorooctanoic acid co-treated with perfluorooctane sulfonic acid] results in decreased metabolic process, in Embryo, Nonmammalian (PMID 31470313)

Compound: monoethyl phthalate (MeSH C581825)
